DNA-Ligase-L-lysine-adenylate (cpd37258) in ModelSEED biochemistry

formula C16H24N7O7PR2, charge 0; SMILES *[NH2+][C@@H](CCCCNP(=O)([O-])OC[C@H]1O[C@@H](n2cnc3c(N)ncnc32)[C@H](O)[C@@H]1O)C(*)=O

Synonyms: a 5'-adenosyl [DNA ligase]-Nepsilon-phosphono-L-lysine; a [DNA ligase]-N6-(5'-adenylyl)-L-lysine

MetaCyc DNA-Ligase-L-lysine-adenylate

Formed in:
- NAD + BCCP-monomers <=> 2 H+ + Nicotinamide ribonucleotide + DNA-Ligase-L-lysine-adenylate (rxn41894)
- ATP + BCCP-monomers <=> PPi + H+ + DNA-Ligase-L-lysine-adenylate (rxn44455)
- ADP + BCCP-monomers <=> Phosphate + H+ + DNA-Ligase-L-lysine-adenylate (rxn46867)
Consumed in:
- 3 H+ + 5-Phospho-terminated-DNAs + DNA-Ligase-L-lysine-adenylate <=> BCCP-monomers + A-5-prime-PP-5-prime-DNA (rxn41528)
- 3 H+ + 3-Prime-Phosphate-Terminated-DNAs + DNA-Ligase-L-lysine-adenylate <=> BCCP-monomers + DNA-with-3-prime-pp-5-prime-A-cap (rxn44735)